# Pfkfb3 (6-phosphofructo-2-kinase/fructose-2,6-biphosphatase 3)

Organism: Mus musculus
Source: PhosphoSitePlus regulatory sites

Modified sites with a known effect (2):
- S467 phosphorylation: NSVTPLAsPEPTKKP | function: protein stabilization; molecular association, regulation; enzymatic activity, induced | process: carcinogenesis, induced | protein binding: GLUT2 (induced) | PMID 32580961
- S478 phosphorylation: TKKPRINsFEERVAS | function: protein stabilization; ubiquitination; enzymatic activity, induced | process: carcinogenesis, induced; cell motility, induced; cell growth, induced | note: promotes glycolysis and Paclitaxel resistance; inhibits ubiquitination | PMID 33931981

Protein type: Carbohydrate Metabolism - fructose and mannose; EC 2.7.1.105; EC 3.1.3.46; KINASE; Kinase, other; Motility/polarity/chemotaxis; PHOSPHATASE; Phosphatase (non-protein)
UniProt: Q9ESY2
